Causal activity model. Organism: Paecilomyces variotii.

1. polyketide synthase activity, enabled by VdtA [PMID 31045362]
   acetyl-CoA + malonyl-CoA => 7,9,10-trihydroxy-3-(2-oxopropyl)-1H-benzo[g]isochromen-1-one [PMID 31045362]
   occurs in: cytoplasmic vesicle [PMID 31045362]
   part of: (M)-viriditoxin biosynthetic process [PMID 31045362]
2. O-methyltransferase activity, enabled by VdtC [PMID 31045362]
   7,9,10-trihydroxy-3-(2-oxopropyl)-1H-benzo[g]isochromen-1-one => 9,10-dihydroxy-7-methoxy-3-(2-oxopropyl)-1H-benzo[g]isochromen-1-one [PMID 31045362]
   part of: (M)-viriditoxin biosynthetic process [PMID 31045362]
3. monooxygenase activity, enabled by VdtE [PMID 31045362]
   9,10-dihydroxy-7-methoxy-3-(2-oxopropyl)-1H-benzo[g]isochromen-1-one => (3S)-9,10-dihydroxy-7-methoxy-3-(2-oxopropyl)-1H,3H,4H-naphtho[2,3-c]pyran-1-one [PMID 31045362]
   part of: (M)-viriditoxin biosynthetic process [PMID 31045362]
4. oxidoreductase activity, enabled by VdtF [PMID 31045362]
   output: (3S)-9,10-dihydroxy-7-methoxy-3-(2-oxopropyl)-1H,3H,4H-naphtho[2,3-c]pyran-1-one [PMID 31045362]
   part of: (M)-viriditoxin biosynthetic process [PMID 31045362]
   small-molecule activator (+): 9,10-dihydroxy-7-methoxy-3-(2-oxopropyl)-1H-benzo[g]isochromen-1-one
5. oxidoreductase activity, enabled by VdtF [PMID 31045362]
   (3S)-9,10-dihydroxy-7-methoxy-3-(2-oxopropyl)-1H,3H,4H-naphtho[2,3-c]pyran-1-one => semiviriditoxin [PMID 31045362]
   part of: (M)-viriditoxin biosynthetic process [PMID 31045362]
6. monooxygenase activity, enabled by VdtE [PMID 31045362]
   (3S)-9,10-dihydroxy-7-methoxy-3-(2-oxopropyl)-1H,3H,4H-naphtho[2,3-c]pyran-1-one => semiviriditoxin [PMID 31045362]
   part of: (M)-viriditoxin biosynthetic process [PMID 31045362]
7. oxidoreductase activity, enabled by VdtB [PMID 31045362]
   semiviriditoxin => (M)-viriditoxin [PMID 31045362]
   part of: (M)-viriditoxin biosynthetic process [PMID 31045362]

Gene products: VdtA, VdtB, VdtC, VdtE, VdtF

Model: (M)-viriditoxin biosynthesis (Byssochlamys spectabilis)